LOXL4 (Homo sapiens): relations recorded in Comparative Toxicogenomics Database
Pathway Commons computed the links between genes from records about chemicals. Many just mean that two genes share a chemical or a treatment in the cited papers.

LOXL4 has its expression controlled by INS [PMID 28628672].
LOXL4 is affected by 17beta-estradiol [PMID 20660070, 21795739, 23019147, 25321415]; 3-isobutyl-1-methyl-7H-xanthine [PMID 28628672]; 4,4'-sulfonyldiphenol [PMID 25912373]; 5-aza-2'-deoxycytidine [PMID 21856257]; CGP 52608 [PMID 28238834]; N(alpha)-methyl-L-tryptophan [PMID 31054353]; N-methyl-4-phenylpyridinium [PMID 24810058, 28801915]; Resveratrol [PMID 23557933]; S-(1,2-dichlorovinyl)-L-cysteine [PMID 35811015]; aflatoxin B1 [PMID 21641981, 27153756]; benzo[a]pyrene [PMID 27901495]; benzo[a]pyrene diol epoxide I [PMID 26238291]; bisphenol A [PMID 25181051, 30903817, 31601247, 33670352, 35817127, 36737804]; bisphenol F [PMID 28628672]; calcitriol [PMID 26485663]; cyclosporin A [PMID 20106945, 21632981, 25562108, 27989131]; cytarabine [PMID 21198554]; dexamethasone [PMID 28628672]; diallyl trisulfide [PMID 28574600]; dioxygen [PMID 28574600]; doxorubicin [PMID 22908232, 30031762, 36227756]; entinostat [PMID 27188386]; ethylparaben [PMID 37690743]; indometacin [PMID 28628672]; lificiguat [PMID 28574600].
LOXL4 is affected by lipopolysaccharide [PMID 35811015]; medroxyprogesterone acetate [PMID 20843944]; progesterone [PMID 20660070, 20864642, 21795739]; propanal [PMID 26079696]; silicon dioxide [PMID 25895662]; sodium arsenite [PMID 34032870]; sunitinib [PMID 31533062]; urethane [PMID 28818685]; valproic acid [PMID 23179753, 29154799].
LOXL4 is in a complex with RORA.